Selenocysteinyl-tRNA(Sec) biosynthesis in Staphylococcus aureus (strain USA300)

Class: Aminoacyl-tRNA biosynthesis

Sub-pathway: L-seryl-tRNA(Sec) from L-serine and tRNA(Sec)
Step 1 of 1: Serine--tRNA ligase, gene serS (SAUSA300_0009), UniProt Q2FKP7, EC 6.1.1.11
  tRNA(Ser) + L-serine + ATP = L-seryl-tRNA(Ser) + AMP + diphosphate + H(+) [RHEA:12292]
  tRNA(Sec) + L-serine + ATP = L-seryl-tRNA(Sec) + AMP + diphosphate + H(+) [RHEA:42580]
  Location: Cytoplasm
  Function: Catalyzes the attachment of serine to tRNA(Ser). Is also able to aminoacylate tRNA(Sec) with serine, to form the misacylated tRNA L-seryl-tRNA(Sec), which will be further converted into selenocysteinyl-tRNA(Sec).
  Evidence for the pathway: by sequence model
